# RNF25 (ring finger protein 25)

Organism: Homo sapiens
Source: PhosphoSitePlus regulatory sites

Modified sites with a known effect (1):
- S450 phosphorylation: RPGTRREsLGLESKD | function: ubiquitination | process: carcinogenesis, induced; cell motility, induced | note: Induces E-cadherin degradation and ubiquitination | PMID 38286671

Protein type: EC 6.3.2.-; EC 6.3.2.19; Ligase; Transcription, coactivator/corepressor; UBIQUITIN LIGASE; Ubiquitin conjugating system; Ubiquitin ligase
UniProt: Q96BH1
